CEBPA
Organism: Homo sapiens

Complexes listed under this subunit:
- FOXO1-CEBPA : CEBPA, FOXO1 [SPIKE]
- C/EBPalpha-HNF6 complex: CEBPA, ONECUT1 [CORUM, Compleat; PMID 16440369]
- bZIP transcription factor complex, ATF5-CEBPA: CEBPA, ATF5 [ComplexPortal; PMID 14755292, 23661758, 28186491]
- bZIP transcription factor complex, BATF-CEBPA: CEBPA, BATF [ComplexPortal; PMID 14755292, 23661758, 28186491]
- bZIP transcription factor complex, CEBPA-CEBPB: CEBPB, CEBPA [ComplexPortal; PMID 14755292, 23661758, 28186491]
- bZIP transcription factor complex, BATF3-CEBPA: CEBPA, BATF3 [ComplexPortal; PMID 14755292, 23661758, 28186491]
- bZIP transcription factor complex, BATF2-CEBPA: CEBPA, BATF2 [ComplexPortal; PMID 14755292, 23661758, 28186491]
- bZIP transcription factor complex, ATF3-CEBPA: ATF3, CEBPA [ComplexPortal; PMID 32922364, 14755292, 23661758, 28186491]
- bZIP transcription factor complex, CEBPA-DDIT3: DDIT3, CEBPA [ComplexPortal, hu.MAP3; PMID 23850759, 14755292, 8657121]
- bZIP transcription factor complex, CEBPA-CEBPA: CEBPA x2 [ComplexPortal, PDB; PMID 23661758, 8657121, 14755292, 28186491, 23850759; PDB:8k8c, PDB:6dc0]